# ansR regulon

Organism: Bacillus subtilis 168
Source: CoryneRegNet 7

Targets (2):
Operon starting at BSU_23580
  - ansA (BSU_23580), exported L-asparaginase: experimental (DBTBS), PMID 8478318, 11914346
- ansR (BSU_23590), transcriptional regulator of ansAB (Xre family): experimental (DBTBS), PMID 11914346

Regulator gene: BSU_23590, transcriptional regulator of ansAB (Xre family)
